A KEGG ortholog group

Reactions catalysed
* 2,4-Diamino-6-nitrotoluene <=> 2,4-Diamino-6-hydroxylaminotoluene (R08034)

Pathways
* Nitrotoluene degradation (map00633)
* Microbial metabolism in diverse environments (map01120)
* Two-component system (map02020)

Functional classification
* Enzymes > 1. Oxidoreductases > 1.12  Acting on hydrogen as donor > 1.12.99  With unknown physiological acceptors > 1.12.99.6  hydrogenase (acceptor)

Name of this ortholog: hydrogenase small subunit
KEGG ortholog K06282
Symbol: hyaA, hybO
EC: 1.12.99.6

Genes in model organisms
* Escherichia coli K-12 MG1655: hyaA, hybO

Cross-references
* COG: COG1740
* GO: 0033748

References
* Vignais PM et al. Classification and phylogeny of hydrogenases. FEMS Microbiol Rev 25:455-501 (2001) doi:10.1111/j.1574-6976.2001.tb00587.x
* Menon NK et al. Cloning and sequencing of a putative Escherichia coli [NiFe] hydrogenase-1 operon containing six open reading frames. J Bacteriol 172:1969-77 (1990) PMID:2180913
